Lecithin retinol acyltransferase (LRAT, UniProt O95237)

Organism: Homo sapiens
EC: 2.3.1.135

Reactions catalysed:
11-cis-Retinol + PC(24:1(15Z)/15:0) => Retinyl palmitate + Glycerophosphocholine
Vitamin A + PC(24:1(15Z)/15:0) => Retinyl ester + Glycerophosphocholine

Function:
Transfers the acyl group from the sn-1 position of phosphatidylcholine to all-trans retinol, producing all-trans retinyl esters. Retinyl esters are storage forms of vitamin A. LRAT plays a critical role in vision. It provides the all-trans retinyl ester substrates for the isomerohydrolase which processes the esters into 11-cis-retinol in the retinal pigment epithelium; due to a membrane-associated alcohol dehydrogenase, 11 cis-retinol is oxidized and converted into 11-cis-retinaldehyde which is the chromophore for rhodopsin and the cone photopigments.